Protein lysine (cpd12043) in ModelSEED biochemistry

formula C7H14N3O2R2, charge 1, mass 173.0; SMILES *NC(=O)[C@H](CCCC[NH3+])NC(*)=O

Synonyms: Peptidyl-L-lysine

KEGG C02188; BiGG peplys

Formed in:
- O2 + 2-Oxoglutarate + Protein N6-methyl-L-lysine <=> CO2 + Succinate + Formaldehyde + Protein lysine (rxn16353, EC 1.14.11.27)
- 2 O2 + 2 2-Oxoglutarate + Protein N6,N6-dimethyl-L-lysine <=> 2 CO2 + 2 Succinate + 2 Formaldehyde + Protein lysine (rxn39987)
- H2O + NAD + Acetylhistone <=> Nicotinamide + Protein lysine + O-Acetyl-ADP-ribose (rxn40382)
Consumed in:
- O2 + 2-Oxoglutarate + Protein lysine <=> CO2 + Succinate + 5-Hydroxylysine (rxn06370, EC 1.14.11.4)
- S-Adenosyl-L-methionine + Protein lysine <=> S-Adenosyl-homocysteine + H+ + Protein N6-methyl-L-lysine (rxn06515, EC 2.1.1.43, 2.1.1.59)
- ATP + Ubiquitin + Protein lysine <=> PPi + AMP + Protein N-ubiquityllysine (rxn06516, EC 6.3.2.19)